A compound

Properties:
  Formula: C12H23NO10S2
  Exact mass: 405.0763
  Mol weight: 405.45

Classification:
  Phytochemical compounds > Amino acid related compounds > Glucosinolates > Glucosinolates derived from isoleucine

This compound is Glucocleomin.
KEGG compound C08406
Also called: 2-Hydroxy-2-methylbutyl glucosinolate

Cross-references:
  CAS: 36286-64-3
  PubChem: 10602
  KNApSAcK: C00001467
  NIKKAJI: J1.240.473E
